An enzyme

Reaction:
* (1) UDP-alpha-D-glucose + 2,4-dihydroxy-7-methoxy-2H-1,4-benzoxazin-3(4H)-one = UDP + (2R)-4-hydroxy-7-methoxy-3-oxo-3,4-dihydro-2H-1,4-benzoxazin-2-yl beta-D-glucopyranoside
* (2) UDP-alpha-D-glucose + 2,4-dihydroxy-2H-1,4-benzoxazin-3(4H)-one = UDP + (2R)-4-hydroxy-3-oxo-3,4-dihydro-2H-1,4-benzoxazin-2-yl beta-D-glucopyranoside

Reactions in KEGG:
* UDP-glucose + DIMBOA <=> UDP + DIMBOA-glucoside (R04579)
* UDP-glucose + DIBOA <=> UDP + DIBOA-glucoside (R07426)

Substrates:
* UDP-alpha-D-glucose; 2,4-dihydroxy-7-methoxy-2H-1,4-benzoxazin-3(4H)-one; 2,4-dihydroxy-2H-1,4-benzoxazin-3(4H)-one

Products:
* UDP; (2R)-4-hydroxy-7-methoxy-3-oxo-3,4-dihydro-2H-1,4-benzoxazin-2-yl beta-D-glucopyranoside; (2R)-4-hydroxy-3-oxo-3,4-dihydro-2H-1,4-benzoxazin-2-yl beta-D-glucopyranoside

Pathways:
* Benzoxazinoid biosynthesis (map00402)
* Biosynthesis of various plant secondary metabolites (map00999)
* Metabolic pathways (map01100)
* Biosynthesis of secondary metabolites (map01110)

The enzyme described above: 2,4-dihydroxy-7-methoxy-2H-1,4-benzoxazin-3(4H)-one 2-D-glucosyltransferase
EC 2.4.1.202
Class: Transferases > Glycosyltransferases > Hexosyltransferases
Systematic name: UDP-alpha-D-glucose:2,4-dihydroxy-7-methoxy-2H-1,4-benzoxazin-3(4H)-one 2-beta-D-glucosyltransferase
Also called: uridine diphosphoglucose-2,4-dihydroxy-7-methoxy-2H-1,4-benzoxazin-3(4H)-one 2-glucosyltransferase; BX8; BX9; benzoxazinoid glucosyltransferase; DIMBOA glucosyltransferase

Comment:
* The enzyme is involved in the detoxification of the benzoxazinoids DIBOA (2,4-dihydroxy-2H-1,4-benzoxazin-3(4H)-one) and DIMBOA (2,4-dihydroxy-7-methoxy-2H-1,4-benzoxazin-3(4H)-one) which are stored as the respective non-toxic glucosides in the vacuoles in some plants, most commonly from the family of Poaceae (grasses). Benzoxazinoids are known to exhibit antimicrobial, antifeedant, and antiinsecticidal effects and are involved in the interaction of plants with other plants, insects, or microorganisms.

Orthologs:
* UDP-glucosyltransferase BX8/BX9 (BX8_9, K13227)

History:
* EC 2.4.1.202 created 1992, modified 2012

References:
* Bailey BA and Larson RL. Hydroxamic Acid glucosyltransferases from maize seedlings. Plant Physiol 90:1071-6 (1989) PMID:16666853
* von Rad U et al. Two glucosyltransferases are involved in detoxification of benzoxazinoids in maize. Plant J 28:633-42 (2001) PMID:11851909
